Relations of Homo sapiens NEU3 in KEGG, through Pathway Commons
The pairs below are inferred automatically from reactions and complexes. Any citations are for those, not for the pair itself.

NEU3 catalyses a step that precedes the step catalysed by CMAS; NPL.